hsa-miR-3646
Homo sapiens, miRTarBase

Content: experimentally tested microRNA to target interactions; genes are those of the organism named

Weak evidence from HITS-CLIP, PMID 19536157 (7):
GABRB1, APP, SYNJ2BP, GPBP1, DYRK3, LMBR1, GLUD2

Weak evidence from HITS-CLIP, PMID 21572407 (1):
MAPK6

Weak evidence from HITS-CLIP, PMID 23313552 (10):
PDE4D, CAPZA1, ADAM9, MINK1, MYO1B, GTF3C4, ATAT1, SELENOI, CRAMP1, MKI67

Weak evidence from HITS-CLIP, PMID 23824327 (18):
LYRM7 GTF2I ZNF800 MRRF CSE1L ARL3 DNAAF3 MYOCD UGT8 SKIL TMEM220 MAP3K1 KCTD12 SH3TC2 TPGS2 ARPC1B ATF6B FXR1

Weak evidence from HITS-CLIP, PMID 27418678 (1):
EID1

Weak evidence from PAR-CLIP, PMID 20371350 (27):
ABHD17C, ARF6, CHMP3, CLEC2D, DDX21, ELOA, ERI2, ID4, IGFBP5, KCNJ2, KPNA6, MATCAP2, MTRNR2L11, NUFIP2, OSBPL3, PAWR, PMAIP1, QRFPR, RABGEF1, RANBP1, RHOA, RNF103-CHMP3, SLFN11, TFDP1, TRA2B,
ZDHHC7, ZNF662

Weak evidence from PAR-CLIP, PMID 21572407 (38):
- MOB1A (MOB kinase activator 1A)
- LIN7C (lin-7 cell polarity scaffold C)
- CPLANE1 (ciliogenesis and planar polarity effector complex subunit 1)
- BBS5 (Bardet-Biedl syndrome 5)
- MFF (mitochondrial fission factor)
- YY2 (YY2 transcription factor)
- TMEM167A (transmembrane protein 167A)
- FICD (FIC domain protein adenylyltransferase)
- PNPO (pyridoxamine 5'-phosphate oxidase)
- BAMBI (BMP and activin membrane bound inhibitor)
- PAFAH1B2 (platelet activating factor acetylhydrolase 1b catalytic subunit 2)
- ECHDC1 (ethylmalonyl-CoA decarboxylase 1)
- RLIM (ring finger protein, LIM domain interacting)
- ABHD2 (abhydrolase domain containing 2, acylglycerol lipase)
- NPTN (neuroplastin)
- MYBPC1 (myosin binding protein C1)
- RAP2C (RAP2C, member of RAS oncogene family)
- CCDC6 (coiled-coil domain containing 6)
- ESCO2 (establishment of sister chromatid cohesion N-acetyltransferase 2)
- SKA2 (spindle and kinetochore associated complex subunit 2)
- ASB16 (ankyrin repeat and SOCS box containing 16)
- EGLN1 (egl-9 family hypoxia inducible factor 1)
- ARL8A (ARF like GTPase 8A)
- CSDE1 (cold shock domain containing E1)
- PANK1 (pantothenate kinase 1)
- TSNAX (translin associated factor X)
- CD46 (CD46 molecule)
- DEPDC1 (DEP domain containing 1)
- GNPTAB (N-acetylglucosamine-1-phosphate transferase subunits alpha and beta)
- RORA (RAR related orphan receptor A)
- DDHD2 (DDHD domain containing 2)
- SNX5 (sorting nexin 5)
- GOSR1 (golgi SNAP receptor complex member 1)
- ETS2 (ETS proto-oncogene 2, transcription factor)
- SYNM (synemin)
- NETO2 (neuropilin and tolloid like 2)
- MARCHF6 (membrane associated ring-CH-type finger 6)
- TNRC6A (trinucleotide repeat containing adaptor 6A)

Weak evidence from PAR-CLIP, PMID 22012620 (17):
ATXN7L1 BDP1 C4orf17 CENPK CLDN11 FOXK2 FRK IGF1R INIP NKIRAS2 PATE2 SEMA3D SERINC1 TRIM72 TUBGCP4 WASL ZSCAN16

Weak evidence from PAR-CLIP, PMID 22100165 (17):
- SH3GLB1 (SH3 domain containing GRB2 like, endophilin B1)
- CERKL (CERK like autophagy regulator)
- SMIM19 (small integral membrane protein 19)
- CEP170 (centrosomal protein 170)
- FAM217B (family with sequence similarity 217 member B)
- SLC44A1 (solute carrier family 44 member 1)
- NUDT21 (nudix hydrolase 21)
- RFX3 (regulatory factor X3)
- RBL1 (RB transcriptional corepressor like 1)
- LLPH (LLP homolog, long-term synaptic facilitation factor)
- UBE2Q1 (ubiquitin conjugating enzyme E2 Q1)
- PGK1 (phosphoglycerate kinase 1)
- CIT (citron rho-interacting serine/threonine kinase)
- FEM1C (fem-1 homolog C)
- ENTPD7 (ectonucleoside triphosphate diphosphohydrolase 7)
- NUDT12 (nudix hydrolase 12)
- POU2F1 (POU class 2 homeobox 1)

Weak evidence from PAR-CLIP, PMID 22291592 (2):
- ABHD17B (abhydrolase domain containing 17B, depalmitoylase)
- PDIK1L (PDLIM1 interacting kinase 1 like)

Weak evidence from PAR-CLIP, PMID 23446348 (18):
- CALR (calreticulin)
- TMOD3 (tropomodulin 3)
- SLC39A10 (solute carrier family 39 member 10)
- LRP6 (LDL receptor related protein 6)
- ITPRID2 (ITPR interacting domain containing 2)
- HOXA10 (homeobox A10)
- COIL (coilin)
- PSAT1 (phosphoserine aminotransferase 1)
- H4C8 (H4 clustered histone 8)
- TYW5 (tRNA-yW synthesizing protein 5)
- PNISR (PNN interacting serine and arginine rich protein)
- DYNLT1 (dynein light chain Tctex-type 1)
- ADAMTS4 (ADAM metallopeptidase with thrombospondin type 1 motif 4)
- KHSRP (KH-type splicing regulatory protein)
- COPS8 (COP9 signalosome subunit 8)
- SEH1L (SEH1 like nucleoporin)
- PPP2CA (protein phosphatase 2 catalytic subunit alpha)
- TOGARAM2 (TOG array regulator of axonemal microtubules 2)

Weak evidence from PAR-CLIP, PMID 23592263 (26):
- SGK1 (serum/glucocorticoid regulated kinase 1)
- FRS2 (fibroblast growth factor receptor substrate 2)
- PDIA6 (protein disulfide isomerase family A member 6)
- EDEM3 (ER degradation enhancing alpha-mannosidase like protein 3)
- PTPN14 (protein tyrosine phosphatase non-receptor type 14)
- SPATA2 (spermatogenesis associated 2)
- VEGFA (vascular endothelial growth factor A)
- PPP1CC (protein phosphatase 1 catalytic subunit gamma)
- UBE2N (ubiquitin conjugating enzyme E2 N)
- SPRY4 (sprouty RTK signaling antagonist 4)
- CCT2 (chaperonin containing TCP1 subunit 2)
- SLC20A1 (solute carrier family 20 member 1)
- TSPAN1 (tetraspanin 1)
- UGCG (UDP-glucose ceramide glucosyltransferase)
- TRMT5 (tRNA methyltransferase 5)
- ZDHHC20 (zDHHC palmitoyltransferase 20)
- WDR82P1 (WD repeat domain 82 pseudogene 1)
- SET (SET nuclear proto-oncogene)
- BZW1 (basic leucine zipper and W2 domains 1)
- ZNF34 (zinc finger protein 34)
- ADISSP (adipose secreted signaling protein)
- TTC39C (tetratricopeptide repeat domain 39C)
- NAPG (NSF attachment protein gamma)
- RAPGEF1 (Rap guanine nucleotide exchange factor 1)
- STX16 (syntaxin 16)
- TDG (thymine DNA glycosylase)

Weak evidence from PAR-CLIP, PMID 24398324 (12):
- CELF1 (CUGBP Elav-like family member 1)
- E2F6 (E2F transcription factor 6)
- G3BP2 (G3BP stress granule assembly factor 2)
- HSPA4L (heat shock protein family A (Hsp70) member 4 like)
- IGSF3 (immunoglobulin superfamily member 3)
- KMT2D (lysine methyltransferase 2D)
- MAP7 (microtubule associated protein 7)
- NBPF11 (NBPF member 11)
- PRICKLE2 (prickle planar cell polarity protein 2)
- SOD2 (superoxide dismutase 2)
- ZCCHC3 (zinc finger CCHC-type containing 3)
- ZMAT3 (zinc finger matrin-type 3)

Weak evidence from PAR-CLIP, PMID 26701625 (4):
- RTL10 (retrotransposon Gag like 10)
- WNT16 (Wnt family member 16)
- EIF2AK2 (eukaryotic translation initiation factor 2 alpha kinase 2)
- MON2 (MON2 regulator of endosome-to-Golgi trafficking)

Weak evidence from PAR-CLIP, PMID 27292025 (2):
OTUD4, TMED4
